Organism: Rattus norvegicus
Source: PhosphoSitePlus regulatory sites

Modified sites with a known effect (2):
- S234 phosphorylation: GPPTRRAsEARMSTT | function: intracellular localization | protein binding: 14-3-3 beta (induced) | note: hormone secretion | PMID 11466418; 22993210
- S274 phosphorylation: QGLRRANsVQASRPA | function: intracellular localization | PMID 11466418

Protein: Rph3a (rabphilin 3A)
Protein type: Vesicle
UniProt: P47709
